Egr2 (MGI:MGI:95296)
GO-CAM causal activity model. Organism: Mus musculus.

Annotated activities:
- Egr2 has DNA binding; input Hoxb2 [direct assay: PMID 8093858]
- Egr2 has DNA-binding transcription factor activity [direct assay: PMID 8093858]
- Egr2 has RNA polymerase II cis-regulatory region sequence-specific DNA binding; input Hoxb2 [direct assay: PMID 8895582]
- Egr2 acts causally upstream of or within motor neuron axon guidance (occurs in rhombomere 3; occurs in motor neuron) [genetic interaction: PMID 9806922]
- Egr2 acts causally upstream of or within brain segmentation [mutant phenotype: PMID 7903221]
- Egr2 acts causally upstream of or within positive regulation of transcription by RNA polymerase II (input Hoxb2) [direct assay: PMID 8093858]
- Egr2 acts causally upstream of or within myelination [mutant phenotype: PMID 16136673]
- Egr2 acts causally upstream of or within obsolete cellular response to organic substance [direct assay: PMID 21357543]
- Egr2 acts causally upstream of or within facial nerve structural organization [genetic interaction: PMID 9806922]
- Egr2 acts causally upstream of or within rhombomere 5 formation (results in formation of anatomical entity rhombomere 5) [mutant phenotype: PMID 7903221]
- Egr2 acts causally upstream of or within rhombomere 3 formation (results in formation of anatomical entity rhombomere 3) [mutant phenotype: PMID 7903221]
- Egr2 acts causally upstream of or within rhythmic behavior [mutant phenotype: PMID 8893031]
- Egr2 acts causally upstream of or within rhombomere 3 development (results in development of rhombomere 4) [genetic interaction: PMID 9806922]
- Egr2 acts causally upstream of or within regulation of DNA-templated transcription [mutant phenotype: PMID 10704452]
- Egr2 acts causally upstream of or within Schwann cell differentiation [mutant phenotype: PMID 16136673]
- Egr2 acts causally upstream of or within regulation of ossification [mutant phenotype: PMID 8565822]
- Egr2 acts causally upstream of or within skeletal muscle cell differentiation [mutant phenotype: PMID 22147266]
- Egr2 has protein binding; input Pias2 [physical interaction: PMID 16675951]
Other statements:
- Egr2 (located in nucleus) [curator inference: PMID 10704452]
- Egr2 (located in nucleus) [direct assay: PMID 16675951]